Type: protein
Organism: Homo sapiens

Targets:
[this protein] up-regulates the activity of GNA13 by binding. PMID 37742189
[this protein] up-regulates the activity of GNA14 by binding. PMID 31160049
[this protein] up-regulates the activity of GNA15 by binding. PMID 37742189
[this protein] up-regulates the activity of GNAI1 by binding. PMID 31160049
[this protein] up-regulates the activity of GNAI3 by binding. PMID 31160049
[this protein] up-regulates the activity of GNAO1 by binding. PMID 37742189
[this protein] up-regulates the activity of GNAQ by binding. PMID 31160049, PMID 37742189

Regulator: TACR2
Identifier: P21452
Protein name: Substance-K receptor